MNXR200529: reaction in the MetaNetX namespace

Reaction: 4 PMF [side 1] + a menaquinone [side 2] + 2 e(-) [side 2] = 4 PMF [side 2] + a menaquinol [side 2]
Not balanced or not checked. Transport between compartments.
Compounds:
- PMF (MNXM01; mnx:PMF), H, charge 1, SMILES [H+]
- a menaquinone (MNXM732747; metacycM:Menaquinones), C16H15O2*, charge 0, SMILES [*]C/C(C)=C/CC1=C(C)C(=O)C2=CC=CC=C2C1=O
- e(-) (MNXM861; chebi:10545)
- a menaquinol (MNXM736185; metacycM:Menaquinols), C16H17O2*, charge 0, SMILES [*]C/C(C)=C/CC1=C(C)C(O)=C2C=CC=CC2=C1O

The same reaction in each source database:
- MetaCyc RXN-24085: a menaquinone [inside] + 4 H+ [outside] + 2 E- [inside] => a menaquinol [inside] + 2 H+ [inside]
